Organism: Homo sapiens

Regulation collected from pathway and interaction resources:
1. BIRC6+RPS27A complex activates [this gene product] [SIGNOR; PMID 34199813]
2. BIRC6+UBA52 complex activates [this gene product] [SIGNOR; PMID 34199813]
3. BIRC6+UBB complex activates [this gene product] [SIGNOR; PMID 34199813]
4. BIRC6+UBC complex activates [this gene product] [SIGNOR; PMID 34199813]
5. RPS27A+UBE2A complex activates [this gene product] [SIGNOR; PMID 34199813]
6. RPS27A+UBE2B complex activates [this gene product] [SIGNOR; PMID 34199813]
7. RPS27A+UBE2C complex activates [this gene product] [SIGNOR; PMID 34199813]
8. RPS27A+UBE2D1 complex activates [this gene product] [SIGNOR; PMID 34199813]
9. RPS27A+UBE2D2 complex activates [this gene product] [SIGNOR; PMID 34199813]
10. RPS27A+UBE2D3 complex activates [this gene product] [SIGNOR; PMID 34199813]
11. RPS27A+UBE2D4 complex activates [this gene product] [SIGNOR; PMID 34199813]
12. RPS27A+UBE2E1 complex activates [this gene product] [SIGNOR; PMID 34199813]
13. RPS27A+UBE2E2 complex activates [this gene product] [SIGNOR; PMID 34199813]
14. RPS27A+UBE2E3 complex activates [this gene product] [SIGNOR; PMID 34199813]
15. RPS27A+UBE2G1 complex activates [this gene product] [SIGNOR; PMID 34199813]
16. RPS27A+UBE2G2 complex activates [this gene product] [SIGNOR; PMID 34199813]
17. RPS27A+UBE2H complex activates [this gene product] [SIGNOR; PMID 34199813]
18. RPS27A+UBE2I complex activates [this gene product] [SIGNOR; PMID 34199813]
19. RPS27A+UBE2J1 complex activates [this gene product] [SIGNOR; PMID 34199813]
20. RPS27A+UBE2J2 complex activates [this gene product] [SIGNOR; PMID 34199813]
21. RPS27A+UBE2K complex activates [this gene product] [SIGNOR; PMID 34199813]
22. RPS27A+UBE2L3 complex activates [this gene product] [SIGNOR; PMID 34199813]
23. RPS27A+UBE2L5 complex activates [this gene product] [SIGNOR; PMID 34199813]
24. RPS27A+UBE2L6 complex activates [this gene product] [SIGNOR; PMID 34199813]
25. RPS27A+UBE2M complex activates [this gene product] [SIGNOR; PMID 34199813]
26. RPS27A+UBE2N complex activates [this gene product] [SIGNOR; PMID 34199813]
27. RPS27A+UBE2NL complex activates [this gene product] [SIGNOR; PMID 34199813]
28. RPS27A+UBE2Q1 complex activates [this gene product] [SIGNOR; PMID 34199813]
29. RPS27A+UBE2Q2 complex activates [this gene product] [SIGNOR; PMID 34199813]
30. RPS27A+UBE2R2 complex activates [this gene product] [SIGNOR; PMID 34199813]
31. RPS27A+UBE2S complex activates [this gene product] [SIGNOR; PMID 34199813]
32. RPS27A+UBE2T complex activates [this gene product] [SIGNOR; PMID 34199813]
33. RPS27A+UBE2U complex activates [this gene product] [SIGNOR; PMID 34199813]
34. RPS27A+UBE2V1 complex activates [this gene product] [SIGNOR; PMID 34199813]
35. RPS27A+UBE2V2 complex activates [this gene product] [SIGNOR; PMID 34199813]
36. RPS27A+UBE2W complex activates [this gene product] [SIGNOR; PMID 34199813]
37. RPS27A+UBE2Z complex activates [this gene product] [SIGNOR; PMID 34199813]
38. UBA52+UBE2A complex activates [this gene product] [SIGNOR; PMID 34199813]
39. UBA52+UBE2B complex activates [this gene product] [SIGNOR; PMID 34199813]
40. UBA52+UBE2C complex activates [this gene product] [SIGNOR; PMID 34199813]
41. UBA52+UBE2D1 complex activates [this gene product] [SIGNOR; PMID 34199813]
42. UBA52+UBE2D2 complex activates [this gene product] [SIGNOR; PMID 34199813]
43. UBA52+UBE2D3 complex activates [this gene product] [SIGNOR; PMID 34199813]
44. UBA52+UBE2D4 complex activates [this gene product] [SIGNOR; PMID 34199813]
45. UBA52+UBE2E1 complex activates [this gene product] [SIGNOR; PMID 34199813]
46. UBA52+UBE2E2 complex activates [this gene product] [SIGNOR; PMID 34199813]
47. UBA52+UBE2E3 complex activates [this gene product] [SIGNOR; PMID 34199813]
48. UBA52+UBE2G1 complex activates [this gene product] [SIGNOR; PMID 34199813]
49. UBA52+UBE2G2 complex activates [this gene product] [SIGNOR; PMID 34199813]
50. UBA52+UBE2H complex activates [this gene product] [SIGNOR; PMID 34199813]
51. UBA52+UBE2I complex activates [this gene product] [SIGNOR; PMID 34199813]
52. UBA52+UBE2J1 complex activates [this gene product] [SIGNOR; PMID 34199813]
53. UBA52+UBE2J2 complex activates [this gene product] [SIGNOR; PMID 34199813]
54. UBA52+UBE2K complex activates [this gene product] [SIGNOR; PMID 34199813]
55. UBA52+UBE2L3 complex activates [this gene product] [SIGNOR; PMID 34199813]
56. UBA52+UBE2L5 complex activates [this gene product] [SIGNOR; PMID 34199813]
57. UBA52+UBE2L6 complex activates [this gene product] [SIGNOR; PMID 34199813]
58. UBA52+UBE2M complex activates [this gene product] [SIGNOR; PMID 34199813]
59. UBA52+UBE2N complex activates [this gene product] [SIGNOR; PMID 34199813]
60. UBA52+UBE2NL complex activates [this gene product] [SIGNOR; PMID 34199813]
61. UBA52+UBE2Q1 complex activates [this gene product] [SIGNOR; PMID 34199813]
62. UBA52+UBE2Q2 complex activates [this gene product] [SIGNOR; PMID 34199813]
63. UBA52+UBE2R2 complex activates [this gene product] [SIGNOR; PMID 34199813]
64. UBA52+UBE2S complex activates [this gene product] [SIGNOR; PMID 34199813]
65. UBA52+UBE2T complex activates [this gene product] [SIGNOR; PMID 34199813]
66. UBA52+UBE2U complex activates [this gene product] [SIGNOR; PMID 34199813]
67. UBA52+UBE2V1 complex activates [this gene product] [SIGNOR; PMID 34199813]
68. UBA52+UBE2V2 complex activates [this gene product] [SIGNOR; PMID 34199813]
69. UBA52+UBE2W complex activates [this gene product] [SIGNOR; PMID 34199813]
70. UBA52+UBE2Z complex activates [this gene product] [SIGNOR; PMID 34199813]
71. UBB+UBE2A complex activates [this gene product] [SIGNOR; PMID 34199813]
72. UBB+UBE2B complex activates [this gene product] [SIGNOR; PMID 34199813]
73. UBB+UBE2C complex activates [this gene product] [SIGNOR; PMID 34199813]
74. UBB+UBE2D1 complex activates [this gene product] [SIGNOR; PMID 34199813]
75. UBB+UBE2D2 complex activates [this gene product] [SIGNOR; PMID 34199813]
76. UBB+UBE2D3 complex activates [this gene product] [SIGNOR; PMID 34199813]
77. UBB+UBE2D4 complex activates [this gene product] [SIGNOR; PMID 34199813]
78. UBB+UBE2E1 complex activates [this gene product] [SIGNOR; PMID 34199813]
79. UBB+UBE2E2 complex activates [this gene product] [SIGNOR; PMID 34199813]
80. UBB+UBE2E3 complex activates [this gene product] [SIGNOR; PMID 34199813]
81. UBB+UBE2G1 complex activates [this gene product] [SIGNOR; PMID 34199813]
82. UBB+UBE2G2 complex activates [this gene product] [SIGNOR; PMID 34199813]
83. UBB+UBE2H complex activates [this gene product] [SIGNOR; PMID 34199813]
84. UBB+UBE2I complex activates [this gene product] [SIGNOR; PMID 34199813]
85. UBB+UBE2J1 complex activates [this gene product] [SIGNOR; PMID 34199813]
86. UBB+UBE2J2 complex activates [this gene product] [SIGNOR; PMID 34199813]
87. UBB+UBE2K complex activates [this gene product] [SIGNOR; PMID 34199813]
88. UBB+UBE2L3 complex activates [this gene product] [SIGNOR; PMID 34199813]
89. UBB+UBE2L5 complex activates [this gene product] [SIGNOR; PMID 34199813]
90. UBB+UBE2L6 complex activates [this gene product] [SIGNOR; PMID 34199813]
91. UBB+UBE2M complex activates [this gene product] [SIGNOR; PMID 34199813]
92. UBB+UBE2N complex activates [this gene product] [SIGNOR; PMID 34199813]
93. UBB+UBE2NL complex activates [this gene product] [SIGNOR; PMID 34199813]
94. UBB+UBE2Q1 complex activates [this gene product] [SIGNOR; PMID 34199813]
95. UBB+UBE2Q2 complex activates [this gene product] [SIGNOR; PMID 34199813]
96. UBB+UBE2R2 complex activates [this gene product] [SIGNOR; PMID 34199813]
97. UBB+UBE2S complex activates [this gene product] [SIGNOR; PMID 34199813]
98. UBB+UBE2T complex activates [this gene product] [SIGNOR; PMID 34199813]
99. UBB+UBE2U complex activates [this gene product] [SIGNOR; PMID 34199813]
100. UBB+UBE2V1 complex activates [this gene product] [SIGNOR; PMID 34199813]
101. UBB+UBE2V2 complex activates [this gene product] [SIGNOR; PMID 34199813]
102. UBB+UBE2W complex activates [this gene product] [SIGNOR; PMID 34199813]
103. UBB+UBE2Z complex activates [this gene product] [SIGNOR; PMID 34199813]
104. UBC+UBE2A complex activates [this gene product] [SIGNOR; PMID 34199813]
105. UBC+UBE2B complex activates [this gene product] [SIGNOR; PMID 34199813]
106. UBC+UBE2C complex activates [this gene product] [SIGNOR; PMID 34199813]
107. UBC+UBE2D1 complex activates [this gene product] [SIGNOR; PMID 34199813]
108. UBC+UBE2D2 complex activates [this gene product] [SIGNOR; PMID 34199813]
109. UBC+UBE2D3 complex activates [this gene product] [SIGNOR; PMID 34199813]
110. UBC+UBE2D4 complex activates [this gene product] [SIGNOR; PMID 34199813]
111. UBC+UBE2E1 complex activates [this gene product] [SIGNOR; PMID 34199813]
112. UBC+UBE2E2 complex activates [this gene product] [SIGNOR; PMID 34199813]
113. UBC+UBE2E3 complex activates [this gene product] [SIGNOR; PMID 34199813]
114. UBC+UBE2G1 complex activates [this gene product] [SIGNOR; PMID 34199813]
115. UBC+UBE2G2 complex activates [this gene product] [SIGNOR; PMID 34199813]
116. UBC+UBE2H complex activates [this gene product] [SIGNOR; PMID 34199813]
117. UBC+UBE2I complex activates [this gene product] [SIGNOR; PMID 34199813]
118. UBC+UBE2J1 complex activates [this gene product] [SIGNOR; PMID 34199813]
119. UBC+UBE2J2 complex activates [this gene product] [SIGNOR; PMID 34199813]
120. UBC+UBE2K complex activates [this gene product] [SIGNOR; PMID 34199813]
121. UBC+UBE2L3 complex activates [this gene product] [SIGNOR; PMID 34199813]
122. UBC+UBE2L5 complex activates [this gene product] [SIGNOR; PMID 34199813]
123. UBC+UBE2L6 complex activates [this gene product] [SIGNOR; PMID 34199813]
124. UBC+UBE2M complex activates [this gene product] [SIGNOR; PMID 34199813]
125. UBC+UBE2N complex activates [this gene product] [SIGNOR; PMID 34199813]
126. UBC+UBE2NL complex activates [this gene product] [SIGNOR; PMID 34199813]
127. UBC+UBE2Q1 complex activates [this gene product] [SIGNOR; PMID 34199813]
128. UBC+UBE2Q2 complex activates [this gene product] [SIGNOR; PMID 34199813]
129. UBC+UBE2R2 complex activates [this gene product] [SIGNOR; PMID 34199813]
130. UBC+UBE2S complex activates [this gene product] [SIGNOR; PMID 34199813]
131. UBC+UBE2T complex activates [this gene product] [SIGNOR; PMID 34199813]
132. UBC+UBE2U complex activates [this gene product] [SIGNOR; PMID 34199813]
133. UBC+UBE2V1 complex activates [this gene product] [SIGNOR; PMID 34199813]
134. UBC+UBE2V2 complex activates [this gene product] [SIGNOR; PMID 34199813]
135. UBC+UBE2W complex activates [this gene product] [SIGNOR; PMID 34199813]
136. UBC+UBE2Z complex activates [this gene product] [SIGNOR; PMID 34199813]
137. Binding partners, no direction known: [this gene product] [BioGRID, HINT; PMID 24658080, 32573437, 33842849]

Intercellular roles and location: intracellular, transmembrane

Target: RNF213
Identifier: Q63HN8
Protein name: E3 ubiquitin-protein ligase RNF213